N-geranyl-L-glutamate (cpd39423) in ModelSEED biochemistry

formula C15H24NO4, charge -1; SMILES CC(C)=CCC/C(C)=C/C[NH2+][C@@H](CCC(=O)[O-])C(=O)[O-]; InChIKey WRAUYKHQSOIVEN-SRXBQZRASA-M

Synonyms: L-NGG

MetaCyc CPD-22488; ChEBI 172365

Formed in:
- L-Glutamate + Geranyldiphosphate => PPi + N-geranyl-L-glutamate (rxn56475)
Consumed in:
- O2 + N-geranyl-L-glutamate + reduced [NADPH--hemoprotein reductase] <=> H2O + H+ + N-(8'-hydroxygeranyl)-L-glutamate + oxidized [NADPH--hemoprotein reductase] (rxn56476)
- O2 + 2-Oxoglutarate + N-geranyl-L-glutamate => H2O + CO2 + Succinate + dainate A (rxn56480)
- O2 + Reduced flavin + N-geranyl-L-glutamate <=> H2O + H+ + Flavin + N-(8'-hydroxygeranyl)-L-glutamate (rxn58532)
- 3 O2 + 3 Reduced flavin + N-geranyl-L-glutamate <=> 4 H2O + 4 H+ + 3 Flavin + N-(7'-carboxy-7'-demethylgeranyl)-L-glutamate (rxn58846)